# bta-miR-1

Organism: Bos taurus
Source: miRTarBase
Content: experimentally tested microRNA to target interactions; genes are those of the organism named

Repressed targets with strong evidence (2):
- LOC536229 (paired box protein Pax-7): Luciferase reporter assay, qRT-PCR, Western blot (site ACAUUCC, TGTAAGG); Luciferase reporter assay, qRT-PCR, Western blot; PMID 26424132
- HDAC4 (histone deacetylase 4): Luciferase reporter assay, qRT-PCR, Western blot (site ACAUUCC, CAUUCCA); PMID 26424132
